Organism: Homo sapiens
Source: Lambert2018, binding domain

Members (8):
- RFX1, RFX2, RFX3, RFX4, RFX5, RFX6, RFX7, RFX8

Category: RFX